Organism: Bifidobacterium longum subsp. infantis (strain ATCC 15697 / DSM 20088 / JCM 1222 / NCTC 11817 / S12)

Sub-pathway: 4-methyl-5-(2-phosphoethyl)-thiazole from 5-(2-hydroxyethyl)-4-methylthiazole
Step 1 of 1: Hydroxyethylthiazole kinase, gene thiM (Blon_0797), UniProt B7GQ20, EC 2.7.1.50
  5-(2-hydroxyethyl)-4-methylthiazole + ATP = 4-methyl-5-(2-phosphooxyethyl)-thiazole + ADP + H(+) [RHEA:24212]
  Cofactors: Mg(2+)
  Function: Catalyzes the phosphorylation of the hydroxyl group of 4-methyl-5-beta-hydroxyethylthiazole (THZ).
  Evidence for the pathway: by sequence model

Pathway: thiamine diphosphate biosynthesis (cofactor biosynthesis) in Bifidobacterium longum subsp. infantis (strain ATCC 15697 / DSM 20088 / JCM 1222 / NCTC 11817 / S12).
